Pathway figure: Intramolecular energy-transfer (ET) processes between an antenna ligand and a lanthanide (III) ion
Paper: Understanding
the Photophysical Properties of the
Polyoxotitanates Ln2Ti4O6(phen)2(met)10
. Rosa Müller, et al. Inorg Chem. 2025 Jul 31;64(32). PMC12365869, F1

Caption: Schematic diagram of the intramolecular energy-transfer (ET) processes between an antenna ligand and a lanthanide (III) ion. In the first step the ligand absorbs a high-energy photon into its S1 state, from which either direct or indirect sensitization of the lanthanide can occur (via intersystem crossing, ISC, to an intermediate antenna triplet state T1). The efficiency of these intramolecular ET processes is described by ηsens = ΦSET + ΦISC·ΦTET (SET = singlet ET and TET = triplet ET). In the case of insufficient energy separation of the states involved in the ET (<10k B T ≈ 2000 cm–1) a dynamic back-transfer to the ligand becomes possible. Upon population of one or multiple excited state(s) (ES) and subsequent internal conversion (IC) to the lowest ES, the Ln3+ can then emit a photon which is red-shifted compared to the ligand absorption to reach the ground state (GS). An alternative relaxation pathway is the nonradiative multiphonon relaxation shown to the right of the figure where the excited electron resonates with the surrounding ligand OH-, NH- or CH-bond vibration frequencies (νvibr)
